AMP biosynthesis via de novo pathway in Bacillus anthracis

Class: Purine metabolism

Sub-pathway: AMP from IMP
Step 1 of 2: Adenylosuccinate synthetase, gene purA (BA_5716), UniProt Q81JI9, EC 6.3.4.4
  IMP + L-aspartate + GTP = N(6)-(1,2-dicarboxyethyl)-AMP + GDP + phosphate + 2 H(+) [RHEA:15753]
  Cofactors: Mg(2+)
  Location: Cytoplasm
  Function: Plays an important role in the de novo pathway of purine nucleotide biosynthesis. Catalyzes the first committed step in the biosynthesis of AMP from IMP.
  Evidence for the pathway: by sequence model
